Transcription factor: FLI1 (Fli-1 proto-oncogene, ETS transcription factor)
Organism: Homo sapiens
Source: OmniPath curated transcription factor targets

Targets, with the resources that list them (26):
- ANKRD26 (ankyrin repeat domain 26): CollecTRI, SIGNOR; PMID 24430186
- CCK (cholecystokinin): CollecTRI, DoRothEA, HOCOMOCO, TRRUST; PMID 17438102
- CCN2 (cellular communication network factor 2): CollecTRI, DoRothEA, ExTRI, NTNU.Curated, PAZAR, TRRUST; PMID 16469114, 16829517
- CD68 (CD68 molecule): PAZAR; PMID 12676954
- CDKN2A (cyclin dependent kinase inhibitor 2A): CollecTRI, DoRothEA, HTRI, HTRIdb; PMID 19340300
- COL1A2 (collagen type I alpha 2 chain): CollecTRI, DoRothEA, ExTRI, NTNU.Curated, SIGNOR, TRRUST; PMID 11278621, 19158279, 22591006, 24058639
- EP300 (EP300 lysine acetyltransferase): CollecTRI, DoRothEA, TRRUST; PMID 24058639
- ERG (ETS transcription factor ERG): ARACNe-GTEx, CollecTRI, DoRothEA, ExTRI, NTNU.Curated, RegNetwork, SIGNOR, TRED, TRRUST; PMID 21536859
- EYA3 (EYA transcriptional coactivator and phosphatase 3): CollecTRI, DoRothEA, ExTRI, JASPAR, TRRUST; PMID 22723308
- FLI1 (Fli-1 proto-oncogene, ETS transcription factor): CollecTRI, DoRothEA, ExTRI, NTNU.Curated, TRRUST; PMID 10975680, 11991951, 12556498, 16206264, 16829517, 17606295, 17720906, 19001092 and 6 more
- FOXM1 (forkhead box M1): CollecTRI, DoRothEA, TRRUST; PMID 23365673
- GATA1 (GATA binding protein 1): CollecTRI, DoRothEA, ExTRI, NTNU.Curated, RegNetwork, TRED, TRRUST; PMID 12724402, 20110178, 21205096, 8510925
- GP6 (glycoprotein VI platelet): CollecTRI, DoRothEA, ExTRI, GEREDB, RegNetwork, SIGNOR, TRED, TRRUST; PMID 12359731
- GP9 (glycoprotein IX platelet): CollecTRI, DoRothEA, ExTRI, NTNU.Curated, RegNetwork, SIGNOR, TRED, TRRUST; PMID 10194443, 12556498, 12724402, 15466856
- HDAC1 (histone deacetylase 1): CollecTRI, DoRothEA, TRRUST; PMID 24058639
- HMOX1 (heme oxygenase 1): CollecTRI, DoRothEA, ExTRI, NTNU.Curated, RegNetwork, TRED, TRRUST; PMID 10022513, 16310515
- ID2 (inhibitor of DNA binding 2): CollecTRI, DoRothEA, FANTOM4, RegNetwork, TRED, TRRUST; PMID 12447693
- IGFBP3 (insulin like growth factor binding protein 3): CollecTRI, DoRothEA, ExTRI, RegNetwork, TRED, TRRUST; PMID 15282325, 21531709
- IL10 (interleukin 10): CollecTRI, DoRothEA, SIGNOR, TRRUST; PMID 20879862
- ITGA2B (integrin subunit alpha 2b): CollecTRI, DoRothEA, ExTRI, RegNetwork, TRED, TRRUST; PMID 10194443, 12356738, 15232614, 15466856
- MMP1 (matrix metallopeptidase 1): CollecTRI, DoRothEA, ExTRI, TRRUST; PMID 14550555, 15972796, 16829517, 9178763
- MPL (MPL proto-oncogene, thrombopoietin receptor): CollecTRI, DoRothEA, ExTRI, NTNU.Curated, RegNetwork, SIGNOR, TRED, TRRUST; PMID 15466856, 8639837
- PF4 (platelet factor 4): CollecTRI, DoRothEA, ExTRI, TRRUST; PMID 21931859, 23848403
- PHLDA1 (pleckstrin homology like domain family A member 1): CollecTRI, DoRothEA, ExTRI, TRRUST; PMID 22323082
- TERT (telomerase reverse transcriptase): CollecTRI, DoRothEA, ExTRI, NTNU.Curated, RegNetwork, TRED, TRRUST; PMID 14611815, 14678994
- TGFBR2 (transforming growth factor beta receptor 2): ARACNe-GTEx, CollecTRI, DoRothEA, ExTRI, GEREDB, RegNetwork, TRED, TRRUST; PMID 10508522, 10749119, 14534527
